Caption: Peripheral and central lipid dysmetabolism contributes to AD pathology. Lipid dysregulation is a major risk factor for AD. (i) Lipogenesis. LRP2 clears Aβ across the BBB by ApoE- and ApoJ-mediated Aβ crosstalk. Peripheral Aβ clearance might be mediated by ApoE, ApoJ, and LRP1. Early inflammation in AD inactivates the lipogenic pathway to initiate the substrate flux for glucose production, leading to severe hyperglycemia and insulin resistance. ApoE4 increases the number of lipid droplet and enhances fatty acids oxidation. (ii) Lipolysis. Aβ stimulates lipolysis via the PKA and ERK1/2 pathways, phosphorylating HSL and stimulating leptin and IL-6 secretion, resulting in fatty acid release to trigger lipid deposition and insulin resistance. (iii) Ketogenesis. Acetyl-CoA is the substrate of acetoacetate, which finally produces β-HB. IL-6-induced p38/NF-κB activation also induces β-HB production. β-HB crosses the BBB to serve as brain bioenergy instead of glucose under hypometabolic conditions in AD. The brain bioenergy deficit induced by insulin resistance and hyperglycemia aggravate AD pathology. ERK1/2, extracellular signal-regulated kinase 1/2; HSL, hormone sensitive lipase; NF-κB, nuclear factor-kB; PKA, protein kinase A. Color images are available online.
Paper: Central and Peripheral Metabolic Defects Contribute to the Pathogenesis of Alzheimer's Disease: Targeting Mitochondria for Diagnosis and Prevention. Yunhua Peng, et al. Antioxid Redox Signal.  June 1, 2020;32(16):1188-1236. PMC7196371, F4
Pathway figure: Peripheral and central lipid dysmetabolism contributes to AD pathology
